MNXR148833: UDP-N-acetyl-D-galactosamine:D-glucuronyl-N-acetyl-1,3-beta-D-galactosaminylproteoglycan beta-1,4-N-acetylgalactosaminyltransferase

Reaction: UDP-N-acetyl-alpha-D-galactosamine + D-Glucuronyl-N-acetyl-1,3-beta-D-galactosaminylproteoglycan = UDP + H(+) + N-Acetyl-beta-D-galactosaminyl-1,4-beta-D-glucuronyl-N-acetyl-1,3-beta-D-galactosaminylproteoglycan
Mass and charge balanced.
EC numbers: 2.4.1.175 (glucuronosyl-N-acetylgalactosaminyl-proteoglycan 4-beta-N-acetylgalactosaminyltransferase)

The same reaction in each source database:
- KEGG R04603 (UDP-N-acetyl-D-galactosamine:D-glucuronyl-N-acetyl-1,3-beta-D-galactosaminylproteoglycan beta-1,4-N-acetylgalactosaminyltransferase): UDP-N-acetyl-D-galactosamine + D-Glucuronyl-N-acetyl-1,3-beta-D-galactosaminylproteoglycan <=> UDP + N-Acetyl-beta-D-galactosaminyl-1,4-beta-D-glucuronyl-N-acetyl-1,3-beta-D-galactosaminylproteoglycan
- ModelSEED rxn06741 (UDP-N-acetyl-D-galactosamine:D-glucuronyl-N-acetyl-1,3-beta-D-galactosaminylproteoglycan beta-1,4-N-acetylgalactosaminyltransferase; R04603; UDP-N-acetyl-D-galactosamine:D-glucuronyl-N-acetyl-1,3-beta-D-; beta-1,4-N-acetylgalactosaminyltransferase; galactosaminylproteoglycan): UDP-N-acetyl-D-galactosamine + D-Glucuronyl-N-acetyl-1,3-beta-D-galactosaminylproteoglycan = UDP + N-Acetyl-beta-D-galactosaminyl-1,4-beta-D-glucuronyl-N-acetyl-1,3- beta-D-galactosaminylproteoglycan
